MNXR173850: CAAX protease

Reaction: Protein C-terminal S-farnesyl-L-cysteine (MNXM726295) + Peptide (MNXM729066) = S-Farnesyl protein (MNXM732498) + H2O (WATER)
Not balanced or not checked.
Compounds:
- Protein C-terminal S-farnesyl-L-cysteine (MNXM726295; seedM:cpd12562)
- Peptide (MNXM729066; seedM:cpd11608)
- S-Farnesyl protein (MNXM732498; seedM:cpd21353)
- H2O (WATER; mnx:WATER), H2O, charge 0, SMILES [H]O[H]
EC numbers: 3.4.22.-; 3.4.24.84 (Ste24 endopeptidase)

The same reaction in each source database:
- ModelSEED rxn16686 (CAAX protease; R09845): H2O + S-Farnesyl protein = Peptide + Protein C-terminal S-farnesyl-L-cysteine
